Compound: N-Terminal-N-tetradecanoylglycyl-[protein]
KEGG compound C03881
Also called: N-Tetradecanoylglycylpeptide

[Properties]
* Formula: C16H31NO3(C2H2NOR)n

[Reactions]
* Tetradecanoyl-CoA + N-Terminal-glycyl-[protein] <=> CoA + N-Terminal-N-tetradecanoylglycyl-[protein] (R03992, EC 2.3.1.97)

[Comment]
* Generic compound in reaction hierarchy

[Cross-references]
* PubChem: 6614
